Relations of Homo sapiens SNORD3B-2 in Comparative Toxicogenomics Database, through Pathway Commons

SNORD3B-2 is affected by S-(1,2-dichlorovinyl)-L-cysteine [PMID 35811015]; bisphenol A [PMID 32387340]; doxorubicin [PMID 29803840]; lipopolysaccharide [PMID 35811015]; picene [PMID 32251684].